smpd3, sphingomyelin phosphodiesterase 3, neutral (Danio rerio)

Lipid-related gene in the LIPID MAPS Proteome Database (LMP012143). Gene ID 568381. UniProt B1B5D9.

Synonyms: si:ch73-316n6.2